The Multilobe Magnetic Liposome (MML) Family for Cargo Delivery (TC 1.D.286)
============================================================

Transporter Classification Database family. Class 1: Channels/Pores; subclass 1.D: Non-Ribosomally Synthesized Channels.

The Multilobe Magnetic Liposome (MML) Family for Cargo Delivery A class of man-made lipidic vesicles called multilobed magnetic liposomes (MMLs) possess a previously unattained combination of features owing to their unique multilobe structure and composition. MMLs consist of a central cluster of lipid-coated magnetic iron oxide nanoparticles that lend them a magnetophoretic velocity comparable to the most efficient living microswimmers (Lizoňová et al. 2021). Multiple liposome-like lobes protrude from the central region; these can incorporate both water-soluble and lipid-soluble molecular payloads at high carrying capacity and exchange the incorporated substances with the membranes of both artificial and live cells by the contact diffusion mechanism. The size of MMLs is controllable in the range of 200-800 nm. Their functionality is demonstrated by completing a model mission where MMLs are remotely controlled to collect, transport, and deliver a cargo to live cells (Lizoňová et al. 2021).